Purine metabolism

ModelSEED model template for Gram-negative bacteria, version 7. Each reaction is followed by the functional roles that bring it into a model.

H2O + ATP => ADP + Phosphate + H+ (rxn00062; conditional)
  requires: Nucleoside-triphosphatase THEP1 (EC 3.6.1.15)
H2O + ATP => PPi + AMP + 2 H+ (rxn00063; conditional)
  requires: Nucleoside triphosphate pyrophosphohydrolase MazG OR Nucleoside triphosphate pyrophosphohydrolase MazG (EC 3.6.1.8) OR Ribosomal protein S12p methylthiotransferase accessory factor YcaO
ATP => PPi + H+ + cAMP (rxn00065; conditional)
  requires: Adenylate cyclase OR Adenylate cyclase (EC 4.6.1.1)
H2O + cAMP <=> AMP + H+ (rxn00140; conditional)
  requires: 3',5'-cyclic-nucleotide phosphodiesterase (EC 3.1.4.17)
H2O + ADP => Phosphate + AMP + 2 H+ (rxn00092; conditional)
ATP + ADP => Phosphate + H+ + AppppA (rxn00096; conditional)
H2O + AppppA => 2 ADP (rxn00095; conditional)
  requires: Bis(5'-nucleosyl)-tetraphosphatase, symmetrical (EC 3.6.1.41)
ATP + AMP + H+ <=> 2 ADP (rxn00097; conditional)
  requires: Adenylate kinase (EC 2.7.4.3)
H2O + Adenosine tetraphosphate <=> ATP + Phosphate + H+ (rxn00098; conditional)
H2O + AMP + H+ <=> NH3 + IMP (rxn00130; conditional)
H2O + IMP => Phosphate + Inosine (rxn00831; conditional)
  requires: 5'-nucleotidase (EC 3.1.3.5) OR 5-nucleotidase SurE (EC 3.1.3.5) OR Exopolyphosphatase (EC 3.6.1.11)
ATP + Inosine => ADP + H+ + IMP (rxn00835; conditional)
  requires: Inosine-guanosine kinase (EC 2.7.1.73)
H2O + IMP <=> FAICAR (rxn00832; conditional)
  requires: IMP cyclohydrolase (EC 3.5.4.10) [alternate form] OR IMP cyclohydrolase (EC 3.5.4.10)
10-Formyltetrahydrofolate + AICAR <=> Tetrahydrofolate + FAICAR (rxn03137; conditional)
  requires: Phosphoribosylaminoimidazolecarboxamide formyltransferase (EC 2.1.2.3)
Glycine + 5-Formiminotetrahydrofolate <=> Tetrahydrofolate + Formiminoglycine (rxn01968; conditional)
10-Formyltetrahydrofolate + GAR <=> H+ + Tetrahydrofolate + N-Formyl-GAR (rxn03004; conditional)
  requires: Phosphoribosylglycinamide formyltransferase (EC 2.1.2.2)
H2O + ATP + L-Glutamine + N-Formyl-GAR => ADP + Phosphate + L-Glutamate + H+ + 5'-Phosphoribosylformylglycinamidine (rxn03084; conditional)
  requires: Phosphoribosylformylglycinamidine synthase, synthetase subunit (EC 6.3.5.3) AND Phosphoribosylformylglycinamidine synthase, glutamine amidotransferase subunit (EC 6.3.5.3) AND Phosphoribosylformylglycinamidine synthase, PurS subunit (EC 6.3.5.3)
H2O + AMP <=> ribose-5-phosphate + Adenine (rxn00131; conditional)
  requires: AMP nucleosidase (EC 3.2.2.4)
ATP + ribose-5-phosphate <=> AMP + H+ + PRPP (rxn00770; conditional)
  requires: Ribose-phosphate pyrophosphokinase (EC 2.7.6.1) OR (Ribose-phosphate pyrophosphokinase, possible alternative form 3 AND Ribose-phosphate pyrophosphokinase, possible alternative form 2 AND Ribose-phosphate pyrophosphokinase, possible alternative form)
PPi + H+ + AICAR <=> PRPP + 5-Amino-4-imidazolecarboxyamide (rxn03039; conditional)
  requires: Adenine phosphoribosyltransferase (EC 2.4.2.7)
ATP + Formate + AICAR => ADP + Phosphate + FAICAR (rxn04784; conditional)
H2O + AMP => Phosphate + Adenosine (rxn00132; conditional)
  requires: 5'-nucleotidase (EC 3.1.3.5) OR 5-nucleotidase SurE (EC 3.1.3.5) OR GMP/IMP nucleotidase YrfG OR Phosphatase NagD predicted to act in N-acetylglucosamine utilization subsystem
ATP + Adenosine => ADP + AMP + H+ (rxn00134; conditional)
  requires: putative Adenosine kinase (EC 2.7.1.20) OR Adenosine kinase (EC 2.7.1.20)
H2O + ApppA <=> ADP + AMP + H+ (rxn00136; conditional)
  requires: bis(5'-adenosyl)-triphosphatase (EC 3.6.1.29)
PRPP + Adenine => PPi + AMP + H+ (rxn00139; conditional)
  requires: Adenine phosphoribosyltransferase (EC 2.4.2.7)
H2O + H+ + Adenine => NH3 + HYXN (rxn00926; conditional)
  requires: Adenine deaminase (EC 3.5.4.2)
H2O + NAD + HYXN <=> NADH + H+ + XAN (rxn01297; conditional)
  requires: Xanthine dehydrogenase, iron-sulfur cluster and FAD-binding subunit A (1.17.1.4) AND Xanthine dehydrogenase, FAD binding subunit (EC 1.17.1.4) AND Xanthine dehydrogenase iron-sulfur subunit (EC 1.17.1.4) AND Xanthine dehydrogenase, molybdenum binding subunit (EC 1.17.1.4)
H2O + NAD + XAN => NADH + H+ + Urate (rxn01522; conditional)
  requires: Periplasmic aromatic aldehyde oxidoreductase, FAD binding subunit YagS AND Xanthine dehydrogenase, FAD binding subunit (EC 1.17.1.4) AND Xanthine dehydrogenase iron-sulfur subunit (EC 1.17.1.4) AND Xanthine dehydrogenase, molybdenum binding subunit (EC 1.17.1.4) AND Xanthine dehydrogenase, iron-sulfur cluster and FAD-binding subunit A (1.17.1.4)
H2O + O2 + Urate => H2O2 + 5-Hydroxyisourate (rxn01523; conditional)
  requires: Uricase (EC 1.7.3.3)
H2O + 5-Hydroxyisourate => H+ + 5-Hydroxy-2-oxo-4-ureido-2,5-dihydro-1H-imidazole-5-carboxylate (rxn04453; conditional)
  requires: 5-Hydroxyisourate Hydrolase (HIUase) (EC 3.5.2.17) OR 5-hydroxyisourate hydrolase (EC 3.5.2.17)
5-Hydroxy-2-oxo-4-ureido-2,5-dihydro-1H-imidazole-5-carboxylate => CO2 + Allantoin (rxn04456; conditional)
Allantoin <=> (R)-Allantoin (rxn02761; conditional)
  requires: Allantoin racemase (EC 5.1.99.3)
(S)(+)-Allantoin <=> (R)-Allantoin + H+ (rxn39434; conditional)
  requires: Allantoin racemase (EC 5.1.99.3)
ADP + Phosphoenolpyruvate + H+ => ATP + Pyruvate (rxn00148; conditional)
  requires: Pyruvate kinase (EC 2.7.1.40)
Pyruvate + GTP => GDP + Phosphoenolpyruvate + H+ (rxn00304; conditional)
  requires: Pyruvate kinase (EC 2.7.1.40)
Pyruvate + dATP <=> Phosphoenolpyruvate + H+ + dADP (rxn00840; conditional)
  requires: Pyruvate kinase (EC 2.7.1.40)
ATP + dADP <=> ADP + dATP (rxn00839; conditional)
  requires: Nucleoside diphosphate kinase (EC 2.7.4.6)
H2O + Acetyl adenylate <=> AMP + Acetate + 2 H+ (rxn00232; conditional)
H2O + GDP => Phosphate + 2 H+ + GMP (rxn00236; conditional)
  requires: Putative periplasmic protein YibQ, distant homology with nucleoside diphosphatase and polysaccharide deacetylase
ATP + H+ + GMP <=> ADP + GDP (rxn00239; conditional)
  requires: Guanylate kinase (EC 2.7.4.8) OR Guanylate kinase-like protein
ATP + GDP <=> ADP + GTP (rxn00237; conditional)
  requires: Nucleoside diphosphate kinase (EC 2.7.4.6)
H2O + GTP => Phosphate + GDP + H+ (rxn00241; conditional)
  requires: Probable GTPase related to EngC AND Ribosome small subunit biogenesis RbfA-release protein RsgA
ATP + APS => ADP + 3-phosphoadenylylsulfate + H+ (rxn00361; conditional)
  requires: Sulfate adenylyltransferase subunit 1 (EC 2.7.7.4) OR Adenylylsulfate kinase (EC 2.7.1.25)
H2O + 3-phosphoadenylylsulfate <=> Adenosine 3-5-bisphosphate + Sulfate + 2 H+ (rxn00359; conditional)
  requires: phosphoadenylylsulfatase (EC 3.6.2.2)
ATP + Sulfate <=> PPi + APS (rxn00379; conditional)
  requires: Sulfate adenylyltransferase, dissimilatory-type (EC 2.7.7.4) AND sulfate adenylyltransferase (EC 2.7.7.4) AND Sulfate adenylyltransferase subunit 2 (EC 2.7.7.4) AND Sulfate adenylyltransferase subunit 1 (EC 2.7.7.4)
H2O + Inosine 5'-tetraphosphate => Phosphate + H+ + ITP (rxn00516; conditional)
H2O + ITP => Phosphate + H+ + IDP (rxn00513; conditional)
  requires: Inosine/xanthosine triphosphatase (EC 3.6.1.-) OR Inosine/xanthosine triphosphatase
ATP + IDP <=> ADP + ITP (rxn00515; conditional)
  requires: Nucleoside diphosphate kinase (EC 2.7.4.6)
H2O + ITP => PPi + 2 H+ + IMP (rxn00514; conditional)
  requires: Nucleoside 5-triphosphatase RdgB (dHAPTP, dITP, XTP-specific) (EC 3.6.1.66)
H2O + IMP <=> ribose-5-phosphate + HYXN (rxn00833; conditional)
ATP + NH3 + ribose-5-phosphate => ADP + Phosphate + H+ + 5-Phosphoribosylamine (rxn00774; conditional)
ATP + Glycine + 5-Phosphoribosylamine => ADP + Phosphate + H+ + GAR (rxn02895; conditional)
  requires: Phosphoribosylamine--glycine ligase (EC 6.3.4.13)
H2O + ADPribose => AMP + 2 H+ + ribose-5-phosphate (rxn00775; conditional)
  requires: ADP-ribose pyrophosphatase (EC 3.6.1.13)
Ribose 1-phosphate <=> ribose-5-phosphate (rxn00778; conditional)
  requires: Phosphopentomutase (EC 5.4.2.7) OR D-Ribose 1,5-phosphomutase (EC 5.4.2.7)
H2O + GppppG <=> GTP + H+ + GMP (rxn00918; conditional)
H2O + GTP => PPi + 2 H+ + GMP (rxn00301; conditional)
  requires: Nucleoside triphosphate pyrophosphohydrolase MazG (EC 3.6.1.8)
H2O + GMP => Phosphate + Guanosine (rxn00913; conditional)
  requires: 5'-nucleotidase (EC 3.1.3.5) OR 5-nucleotidase SurE (EC 3.1.3.5) OR Exopolyphosphatase (EC 3.6.1.11)
ATP + Guanosine => ADP + H+ + GMP (rxn00914; conditional)
  requires: Inosine-guanosine kinase (EC 2.7.1.73)
PRPP + Guanine => PPi + H+ + GMP (rxn00915; conditional)
  requires: Hypoxanthine-guanine phosphoribosyltransferase (EC 2.4.2.8) OR Xanthine-guanine phosphoribosyltransferase (EC 2.4.2.22)
H2O + H+ + Guanine => NH3 + XAN (rxn01225; conditional)
  requires: Guanine deaminase (EC 3.5.4.3)
H2O + O2 + XAN => H2O2 + Urate (rxn01524; conditional)
  requires: Xanthine oxidase (EC 1.17.3.2)
H2O + 5'-Benzoylphosphoadenosine <=> AMP + 2 H+ + Benzoate (rxn01036; conditional)
ATP + APS => Sulfate + H+ + AppppA (rxn01184; conditional)
H2O + AppppA <=> ATP + AMP + H+ (rxn00133; conditional)
  requires: Bis(5'-nucleosyl)-tetraphosphatase (Ap4A) (Asymmetrical) (EC 3.6.1.17)
H2O + 5'-Butyrylphosphoinosine <=> 2 H+ + IMP + Butyrate (rxn01238; conditional)
H2O + NAD + IMP <=> NADH + H+ + XMP (rxn00834; conditional)
  requires: Inosine-5'-monophosphate dehydrogenase (EC 1.1.1.205) OR Inosine-5'-monophosphate dehydrogenase, catalytic domain (EC 1.1.1.205)
ATP + NH3 + XMP => PPi + AMP + 3 H+ + GMP (rxn00916; conditional)
H2O + ADPribose <=> AMP + 2 H+ + Ribose 1-phosphate (rxn01375; conditional)
Phosphate + Adenosine <=> Adenine + Ribose 1-phosphate (rxn01138; conditional)
  requires: Purine nucleoside phosphorylase (EC 2.4.2.1) OR Xanthosine phosphorylase (EC 2.4.2.1)
H2O + Adenosine <=> D-Ribose + Adenine (rxn00927; conditional)
  requires: Non-specific ribonucleoside hydrolase RihC AND Pyrimidine-specific ribonucleoside hydrolase RihB (EC 3.2.2.8)
H2O + Guanosine <=> D-Ribose + Guanine (rxn01226; conditional)
  requires: Inosine-uridine preferring nucleoside hydrolase (EC 3.2.2.1) OR Non-specific ribonucleoside hydrolase RihC
H2O + Inosine <=> D-Ribose + HYXN (rxn01299; conditional)
  requires: Inosine-uridine preferring nucleoside hydrolase (EC 3.2.2.1) OR Inosine-uridine preferring nucleoside hydrolase (EC 3.2.2.1) in exosporium OR Non-specific ribonucleoside hydrolase RihC OR Pyrimidine-specific ribonucleoside hydrolase RihB (EC 3.2.2.8)
H2O + O2 + HYXN => H2O2 + XAN (rxn01298; conditional)
  requires: Xanthine oxidase (EC 1.17.3.2)
H2O + XAN <=> H+ + 5-Ureido-4-imidazole carboxylate (rxn01543; conditional)
H2O + 2 H+ + 5-Ureido-4-imidazole carboxylate => CO2 + NH3 + 5-Amino-4-imidazole carboxylate (rxn03323; conditional)
CO2 + Aminoimidazole <=> H+ + 5-Amino-4-imidazole carboxylate (rxn03235; conditional)
H2O + XppppX <=> H+ + XMP + XTP (rxn02020; conditional)
H2O + ATP + L-Glutamine + XMP => PPi + AMP + L-Glutamate + 3 H+ + GMP (rxn00917; conditional)
  requires: GMP synthase [glutamine-hydrolyzing] (EC 6.3.5.2) OR GMP synthase [glutamine-hydrolyzing], amidotransferase subunit (EC 6.3.5.2) OR GMP synthase [glutamine-hydrolyzing], ATP pyrophosphatase subunit (EC 6.3.5.2) OR GMP synthase (EC 6.3.5.2)
Carbamoylphosphate + Oxamate => Phosphate + Oxalurate (rxn02104; conditional)
  requires: oxamate carbamoyltransferase (EC 2.1.3.5)
NAD + Ureidoglycolate <=> NADH + H+ + Oxalurate (rxn02102; conditional)
  requires: Ureidoglycolate dehydrogenase (EC 1.1.1.154)
H2O + 2 H+ + Ureidoglycolate => CO2 + 2 NH3 + Glyoxalate (rxn00327; conditional)
  requires: Ureidoglycolate hydrolase (EC 3.5.3.19)
Ureidoglycolate <=> Glyoxalate + Urea (rxn00562; conditional)
  requires: ureidoglycolate lyase (EC 4.3.2.3)
H2O + Allantoate <=> Urea + Ureidoglycolate (rxn01746; conditional)
  requires: Allantoicase (EC 3.5.3.4)
ATP + dIDP <=> ADP + dITP (rxn02517; conditional)
  requires: Nucleoside diphosphate kinase (EC 2.7.4.6)
H2O + dITP => PPi + 2 H+ + dIMP (rxn02518; conditional)
  requires: Nucleoside 5-triphosphatase RdgB (dHAPTP, dITP, XTP-specific) (EC 3.6.1.66)
H2O + 2',3'-Cyclic AMP => H+ + 3'-AMP (rxn02521; conditional)
  requires: 2',3'-cyclic-nucleotide 2'-phosphodiesterase (EC 3.1.4.16)
H2O + 3'-AMP => Phosphate + Adenosine (rxn01139; conditional)
H2O + H+ + Adenosine => NH3 + Inosine (rxn01137; conditional)
  requires: Adenosine deaminase (EC 3.5.4.4)
Phosphate + Inosine <=> HYXN + Ribose 1-phosphate (rxn01358; conditional)
  requires: Purine nucleoside phosphorylase (EC 2.4.2.1) OR Xanthosine phosphorylase (EC 2.4.2.1)
PRPP + HYXN => PPi + H+ + IMP (rxn00836; conditional)
  requires: Hypoxanthine-guanine phosphoribosyltransferase (EC 2.4.2.8)
PRPP + XAN => PPi + H+ + XMP (rxn01544; conditional)
  requires: Xanthine-guanine phosphoribosyltransferase (EC 2.4.2.22) OR Xanthine phosphoribosyltransferase (EC 2.4.2.22)
H2O + Xanthosine <=> D-Ribose + XAN (rxn01545; conditional)
  requires: Inosine-uridine preferring nucleoside hydrolase (EC 3.2.2.1) OR Inosine-uridine preferring nucleoside hydrolase (EC 3.2.2.1) in exosporium OR Non-specific ribonucleoside hydrolase RihC
Phosphate + Xanthosine <=> XAN + Ribose 1-phosphate (rxn01649; conditional)
  requires: Purine nucleoside phosphorylase (EC 2.4.2.1) OR Xanthosine phosphorylase (EC 2.4.2.1)
Phosphate + Guanosine <=> Guanine + Ribose 1-phosphate (rxn01548; conditional)
  requires: Purine nucleoside phosphorylase (EC 2.4.2.1) OR Xanthosine phosphorylase (EC 2.4.2.1)
Phosphate + Deoxyguanosine <=> Guanine + deoxyribose-1-phosphate (rxn01446; conditional)
  requires: Purine nucleoside phosphorylase (EC 2.4.2.1) OR Xanthosine phosphorylase (EC 2.4.2.1)
Phosphate + Deoxyadenosine <=> Adenine + deoxyribose-1-phosphate (rxn01859; conditional)
  requires: Purine nucleoside phosphorylase (EC 2.4.2.1) OR Xanthosine phosphorylase (EC 2.4.2.1)
Phosphate + Deoxyinosine <=> HYXN + deoxyribose-1-phosphate (rxn01985; conditional)
  requires: Purine nucleoside phosphorylase (EC 2.4.2.1) OR Xanthosine phosphorylase (EC 2.4.2.1)
Formiminoglycine <=> H2O + H+ + Imidazolone (rxn02827; conditional)
H+ + 5'-Phosphoribosyl-4-carboxy-5-aminoimidazole => CO2 + AIR (rxn02938; conditional)
ATP + 5'-Phosphoribosylformylglycinamidine => ADP + Phosphate + H+ + AIR (rxn02937; conditional)
  requires: Phosphoribosylformylglycinamidine cyclo-ligase (EC 6.3.3.1)
ATP + L-Aspartate + 5'-Phosphoribosyl-4-carboxy-5-aminoimidazole => ADP + Phosphate + H+ + SAICAR (rxn03147; conditional)
  requires: Phosphoribosylaminoimidazole-succinocarboxamide synthase (EC 6.3.2.6)
SAICAR <=> H+ + Fumarate + AICAR (rxn03136; conditional)
  requires: Adenylosuccinate lyase (EC 4.3.2.2)
H2O + Aminoimidazole <=> NH3 + H+ + Imidazolone (rxn03234; conditional)
H2O + 2',3'-Cyclic GMP => H+ + Gp (rxn03483; conditional)
  requires: 2',3'-cyclic-nucleotide 2'-phosphodiesterase (EC 3.1.4.16)
H2O + Gp => Phosphate + Guanosine (rxn01549; conditional)
5-phosphoribosyl-5-carboxyaminoimidazole <=> 5'-Phosphoribosyl-4-carboxy-5-aminoimidazole (rxn05115; conditional)
  requires: N5-carboxyaminoimidazole ribonucleotide mutase (EC 5.4.99.18)
ATP + H2CO3 + AIR => ADP + Phosphate + H+ + 5-phosphoribosyl-5-carboxyaminoimidazole (rxn05114; conditional)
  requires: N5-carboxyaminoimidazole ribonucleotide synthase (EC 6.3.4.18)
ADP + trdrd => H2O + dADP + trdox (rxn05231; conditional)
  requires: Ribonucleotide reductase of class Ia (aerobic), beta subunit (EC 1.17.4.1) OR Ribonucleotide reductase of class Ia (aerobic), alpha subunit (EC 1.17.4.1) OR Ribonucleotide reduction protein NrdI OR Ribonucleotide reductase of class Ib (aerobic), alpha subunit (EC 1.17.4.1) OR Ribonucleotide reductase of class Ib (aerobic), beta subunit (EC 1.17.4.1)
ATP + H+ + dAMP <=> ADP + dADP (rxn01127; conditional)
  requires: Adenylate kinase (EC 2.7.4.3)
ATP + trdrd => H2O + dATP + trdox (rxn05232; conditional)
  requires: Ribonucleotide reductase of class III (anaerobic), large subunit (EC 1.17.4.2)
GDP + trdrd => H2O + dGDP + trdox (rxn05233; conditional)
  requires: Thioredoxin OR (Ribonucleotide reductase of class Ia (aerobic), beta subunit (EC 1.17.4.1) AND Ribonucleotide reductase of class Ia (aerobic), alpha subunit (EC 1.17.4.1)) OR (Ribonucleotide reductase of class Ib (aerobic), alpha subunit (EC 1.17.4.1) AND Ribonucleotide reductase of class Ib (aerobic), beta subunit (EC 1.17.4.1)) OR Ribonucleotide reduction protein NrdI
ATP + dGDP <=> ADP + dGTP (rxn01353; conditional)
  requires: Nucleoside diphosphate kinase (EC 2.7.4.6)
H2O + dGTP => PPi + 2 H+ + dGMP (rxn01351; conditional)
  requires: Nucleoside triphosphate pyrophosphohydrolase MazG (EC 3.6.1.8)
H2O + dGMP => Phosphate + Deoxyguanosine (rxn01445; conditional)
  requires: 5'-nucleotidase (EC 3.1.3.5) OR 5-nucleotidase SurE (EC 3.1.3.5) OR Nucleotidase YfbR, HD superfamily OR Exopolyphosphatase (EC 3.6.1.11)
ATP + Deoxyguanosine => ADP + H+ + dGMP (rxn01444; conditional)
  requires: (Deoxyguanosine kinase (EC 2.7.1.113) AND Deoxyadenosine kinase (EC 2.7.1.76)) OR Deoxyguanosine kinase (EC 2.7.1.113)
ATP + H+ + dGMP <=> ADP + dGDP (rxn01509; conditional)
  requires: Guanylate kinase (EC 2.7.4.8)
Pyruvate + dGTP <=> Phosphoenolpyruvate + H+ + dGDP (rxn01354; conditional)
  requires: Pyruvate kinase (EC 2.7.1.40)
Phosphate + Urate-3-ribonucleoside <=> Urate + Ribose 1-phosphate (rxn06205; conditional)
H2O + Guanosine 3',5'-bis(diphosphate) => PPi + GDP (rxn00242; conditional)
  requires: Guanosine-3',5'-bis(diphosphate) 3'-pyrophosphohydrolase (EC 3.1.7.2)
ATP + GTP => AMP + 2 H+ + Guanosine 5'-triphosphate,3'-diphosphate (rxn00303; conditional)
  requires: GTP pyrophosphokinase (EC 2.7.6.5), (p)ppGpp synthetase I OR GTP pyrophosphokinase (EC 2.7.6.5), (p)ppGpp synthetase II OR GTP pyrophosphokinase (EC 2.7.6.5)
H2O + Guanosine 5'-triphosphate,3'-diphosphate => Phosphate + H+ + Guanosine 3',5'-bis(diphosphate) (rxn02449; conditional)
  requires: Guanosine-5'-triphosphate,3'-diphosphate pyrophosphatase (EC 3.6.1.40)
GTP => PPi + H+ + cGMP (rxn00307; conditional)
  requires: guanylate cyclase (EC 4.6.1.2)
H2O + cGMP <=> H+ + GMP (rxn00920; conditional)
H2O + IDP => Phosphate + 2 H+ + IMP (rxn00706; conditional)
NADPH + 2 H+ + GMP => NADP + NH3 + IMP (rxn00837; conditional)
  requires: GMP reductase (EC 1.7.1.7)
H2O + dGTP <=> Deoxyguanosine + Triphosphate (rxn01352; conditional)
  requires: Deoxyguanosinetriphosphate triphosphohydrolase (EC 3.1.5.1) OR Deoxyguanosinetriphosphate triphosphohydrolase (EC 3.1.5.1), subgroup 1 OR N-acetylgalactosamine-4-sulfatase (EC 3.1.6.12)
H2O + dAMP => Phosphate + Deoxyadenosine (rxn01507; conditional)
  requires: 5'-nucleotidase (EC 3.1.3.5) OR 5-nucleotidase SurE (EC 3.1.3.5) OR Exopolyphosphatase (EC 3.6.1.11)
ATP + Deoxyadenosine => ADP + H+ + dAMP (rxn01508; conditional)
  requires: Deoxyguanosine kinase (EC 2.7.1.113) AND Deoxyadenosine kinase (EC 2.7.1.76)
H2O + 2 H+ + Allantoate => CO2 + NH3 + Ureidoglycine (rxn01747; conditional)
  requires: Allantoate amidohydrolase (EC 3.5.3.9)
H2O + Ureidoglycine <=> NH3 + Ureidoglycolate (rxn03842; conditional)
  requires: Allantoate amidohydrolase (EC 3.5.3.9)
H2O + H+ + Deoxyadenosine => NH3 + Deoxyinosine (rxn01858; conditional)
  requires: Adenosine deaminase (EC 3.5.4.4)
H2O + XMP => Phosphate + Xanthosine (rxn01961; conditional)
  requires: 5'-nucleotidase (EC 3.1.3.5) OR 5-nucleotidase SurE (EC 3.1.3.5) OR Exopolyphosphatase (EC 3.6.1.11)
H2O + XTP => PPi + 2 H+ + XMP (rxn01962; conditional)
  requires: Nucleoside 5-triphosphatase RdgB (dHAPTP, dITP, XTP-specific) (EC 3.6.1.66)
NADP + Ureidoglycolate <=> NADPH + H+ + Oxalurate (rxn02103; conditional)
  requires: Ureidoglycolate dehydrogenase (EC 1.1.1.154)
5-Hydroxy-2-oxo-4-ureido-2,5-dihydro-1H-imidazole-5-carboxylate => CO2 + (R)-Allantoin (rxn04457; spontaneous)
GTP + trdrd => H2O + dGTP + trdox (rxn05234; conditional)
  requires: Ribonucleotide reductase of class III (anaerobic), large subunit (EC 1.17.4.2)
H2O + (S)(+)-Allantoin => H+ + Allantoate (rxn15334; conditional)
  requires: Allantoinase (EC 3.5.2.5)
H+ + 5-Hydroxy-2-oxo-4-ureido-2,5-dihydro-1H-imidazole-5-carboxylate => CO2 + (S)(+)-Allantoin (rxn24134; conditional)
  requires: 2-oxo-4-hydroxy-4-carboxy-5-ureidoimidazoline (OHCU) decarboxylase (EC 4.1.1.97)